polyprenol dehydrogenase [NAD(P)H]
EC 1.1.1.441
Also called: dolichal reductase; DHRSX (gene name)

[Reactions in KEGG]
Polyprenol + NAD+ <=> ditrans,polycis-Polyprenal + NADH + H+ (R13402)
Dolichol + NADP+ <=> Dolichal + NADPH + H+ (R13403)

[Pathways]
N-Glycan biosynthesis (map00510)
Metabolic pathways (map01100)

[Orthologs]
polyprenol dehydrogenase [NAD(P)H] (DHRSX, K11170): human DHRSX
